(S)-allantoin degradation in Nocardia farcinica (strain IFM 10152)

Class: Nitrogen metabolism

Sub-pathway: (S)-ureidoglycolate from allantoate (aminidohydrolase route)
Step 1 of 1: Probable allantoicase, gene alc (NFA_52370), UniProt Q5YP02, EC 3.5.3.4
  allantoate + H2O = (S)-ureidoglycolate + urea [RHEA:11016]
  Evidence for the pathway: by sequence model
